NiaR regulon
Eubacterium eligens ATCC 27750, RegPrecise 3

Biological process: NAD biosynthesis
Effector: Niacin
Regulator family: NiaR
Regulator locus tag: EUBELI_01428
Regulog: NiaR - Clostridia-3
Regulator type: Transcription factor
Regulation mode: repressor
Size: 4 genes in 1 operons
Method: comparative genomics reconstruction; positions are relative to the first gene's start codon

Regulated operons:
- nadA-nadB-nadC-niaR. Site: TACAACTGTCTTGTCACATGTA at -102 (score 6.5). Genes: nadA (EUBELI_01431): Quinolinate synthetase (EC 4.1.99.-); nadB (EUBELI_01430): L-aspartate oxidase (EC 1.4.3.16); nadC (EUBELI_01429): Quinolinate phosphoribosyltransferase [decarboxylating] (EC 2.4.2.19); niaR (EUBELI_01428): NAD biosynthesis transcription regulator, HTH_11 family.
